# beta-Alanine metabolism
KEGG reference pathway map00410
Class: Metabolism > Metabolism of other amino acids

## Malonate semialdehyde pathway, propanoyl-CoA => acetyl-CoA (module M00013)
(1) Propanoyl-CoA <=> Propenoyl-CoA. Reaction R04432: Electron-transferring flavoprotein + Propanoyl-CoA <=> Reduced electron-transferring flavoprotein + Propenoyl-CoA [EC 1.3.8.1]. Catalysed by butyryl-CoA dehydrogenase (ACADS, bcd, K00248). Genes: human ACADS. Alternatively: Reaction R12356: Propanoyl-CoA + Oxygen <=> Propenoyl-CoA + Hydrogen peroxide [EC 1.3.3.6]. Catalysed by acyl-CoA oxidase (ACOX1_3, POX1, K00232). Genes: human ACOX1, ACOX3; budding yeast POX1; Arabidopsis ACX3, ACX6, ACX5, AT3G06690, ACX4, ACX1, ACX2.
(2) Propenoyl-CoA <=> 3-Hydroxypropionyl-CoA. Reaction R03045: 3-Hydroxypropionyl-CoA <=> Propenoyl-CoA + H2O [EC 4.2.1.116, 4.2.1.17, 4.2.1.-]. Catalysed by enoyl-CoA hydratase (paaF, echA, K01692); 3-hydroxyacyl-CoA dehydrogenase / enoyl-CoA hydratase / 3-hydroxybutyryl-CoA epimerase (fadJ, K01782); 3-hydroxyacyl-CoA dehydrogenase / enoyl-CoA hydratase / 3-hydroxybutyryl-CoA epimerase / enoyl-CoA isomerase (fadB, K01825); enoyl-CoA hydratase (ECHS1, K07511); enoyl-CoA hydratase / 3-hydroxyacyl-CoA dehydrogenase / 3,2-trans-enoyl-CoA isomerase (EHHADH, K07514); enoyl-CoA hydratase / long-chain 3-hydroxyacyl-CoA dehydrogenase (HADHA, K07515); multifunctional beta-oxidation protein (FOX2, K14729). Genes: human ECHS1, EHHADH, HADHA; budding yeast FOX2; Arabidopsis ECHIA; E. coli paaF, fadJ, fadB.
(3) 3-Hydroxypropionyl-CoA <=> 3-Hydroxypropanoate. Reaction R03158: 3-Hydroxypropanoate + CoA <=> 3-Hydroxypropionyl-CoA + H2O [EC 3.1.2.4]. Catalysed by 3-hydroxyisobutyryl-CoA hydrolase (HIBCH, K05605). Genes: human HIBCH; budding yeast EHD3; Arabidopsis AT1G06550, AT2G30650, AT2G30660, AT3G24360, AT3G60510, AT4G13360, AT4G31810, CHY1.
(4) 3-Hydroxypropanoate <=> 3-Oxopropanoate. Reaction R01608: 3-Hydroxypropanoate + NAD+ <=> 3-Oxopropanoate + NADH + H+ [EC 1.1.1.59]. Catalysed by 3-hydroxyisobutyrate/3-hydroxypropionate dehydrogenase (HPD1, K23146). Genes: Arabidopsis AT4G20930.
(5) 3-Oxopropanoate => Acetyl-CoA. Reaction R00705: 3-Oxopropanoate + CoA + NAD+ <=> Acetyl-CoA + CO2 + NADH + H+ [EC 1.2.1.18, 1.2.1.27]. Catalysed by malonate-semialdehyde dehydrogenase (acetylating) / methylmalonate-semialdehyde dehydrogenase (mmsA, iolA, K00140). Genes: human ALDH6A1; Arabidopsis ALDH6B2. Alternatively: Reaction R00706: 3-Oxopropanoate + CoA + NADP+ <=> Acetyl-CoA + CO2 + NADPH + H+ [EC 1.2.1.18]. Catalysed by malonate-semialdehyde dehydrogenase (acetylating) / methylmalonate-semialdehyde dehydrogenase (mmsA, iolA, K00140). Genes: human ALDH6A1; Arabidopsis ALDH6B2.

## Further reactions
3-Oxopropanoate <=> beta-Alanine. Reaction R00907: L-Alanine + 3-Oxopropanoate <=> Pyruvate + beta-Alanine [EC 2.6.1.18]. Catalysed by beta-alanine--pyruvate transaminase (K00822).
beta-Alanine <=> 3-Oxopropanoate. Reaction R00908: beta-Alanine + 2-Oxoglutarate <=> 3-Oxopropanoate + L-Glutamate [EC 2.6.1.120, 2.6.1.19, 2.6.1.55]. Catalysed by 4-aminobutyrate aminotransferase (puuE, K00823); 4-aminobutyrate aminotransferase / (S)-3-amino-2-methylpropionate transaminase / 5-aminovalerate transaminase (gabT, K07250); 4-aminobutyrate aminotransferase / (S)-3-amino-2-methylpropionate transaminase (ABAT, K13524); taurine---2-oxoglutarate transaminase (toa, K15372); beta-alanine---2-oxoglutarate transaminase (pydD, K25571). Genes: human ABAT; budding yeast UGA1; E. coli puuE, gabT.
3-Oxopropanoate <=> Propynoate. Reaction R01611: 3-Oxopropanoate <=> Propynoate + H2O [EC 4.2.1.27]. Enzyme: acetylenecarboxylate hydratase.
beta-Alanine <=> beta-Alanyl-L-lysine. Reaction R00910: ATP + L-Lysine + beta-Alanine <=> ADP + Orthophosphate + beta-Alanyl-L-lysine [EC 6.3.2.11]. Catalysed by carnosine synthase (CRNS1, ATPGD1, K14755). Genes: human CARNS1.
beta-Alanyl-L-lysine => beta-Alanine. Reaction R00911: beta-Alanyl-L-lysine + H2O <=> beta-Alanine + L-Lysine [EC 3.4.13.4]. Enzyme: Xaa-Arg dipeptidase.
beta-Alanine => beta-Alanyl-L-arginine. Reaction R00912: ATP + L-Arginine + beta-Alanine <=> ADP + Orthophosphate + beta-Alanyl-L-arginine [EC 6.3.2.11]. Catalysed by carnosine synthase (CRNS1, ATPGD1, K14755). Genes: human CARNS1.
beta-Alanyl-L-arginine => beta-Alanine. Reaction R03935: beta-Alanyl-L-arginine + H2O <=> beta-Alanine + Amino acid(Arg-) [EC 3.4.13.4]. Enzyme: Xaa-Arg dipeptidase.
beta-Alanine => Carnosine. Reaction R01164: ATP + L-Histidine + beta-Alanine <=> ADP + Orthophosphate + Carnosine [EC 6.3.2.11]. Catalysed by carnosine synthase (CRNS1, ATPGD1, K14755). Genes: human CARNS1.
Carnosine => beta-Alanine + L-Histidine. Reaction R01166: Carnosine + H2O <=> beta-Alanine + L-Histidine [EC 3.4.13.18, 3.4.13.20]. Catalysed by beta-Ala-His dipeptidase (CNDP1, K05604); cytosolic nonspecific dipeptidase (CNDP2, K08660). Genes: human CNDP1, CNDP2.
beta-Alanine => Pantothenate. Reaction R02473: ATP + (R)-Pantoate + beta-Alanine <=> AMP + Diphosphate + Pantothenate [EC 6.3.2.1]. Catalysed by pantoate--beta-alanine ligase (panC, K01918); pantoate ligase / CMP/dCMP kinase (panC-cmk, K13799). Genes: budding yeast PAN6; Arabidopsis PANC; E. coli panC.
beta-Alanine => beta-Alanyl-N(pi)-methyl-L-histidine. Reaction R03286: ATP + N(pi)-Methyl-L-histidine + beta-Alanine <=> ADP + Orthophosphate + beta-Alanyl-N(pi)-methyl-L-histidine [EC 6.3.2.11]. Catalysed by carnosine synthase (CRNS1, ATPGD1, K14755). Genes: human CARNS1.
beta-Alanyl-N(pi)-methyl-L-histidine => beta-Alanine. Reaction R03288: beta-Alanyl-N(pi)-methyl-L-histidine + H2O <=> beta-Alanine + N(pi)-Methyl-L-histidine [EC 3.4.13.20, 3.4.13.5]. Catalysed by beta-Ala-His dipeptidase (CNDP1, K05604). Genes: human CNDP1.
beta-Alanine => D-4'-Phosphopantothenate. Reaction R09379: ATP + (R)-4-Phosphopantoate + beta-Alanine <=> AMP + Diphosphate + D-4'-Phosphopantothenate [EC 6.3.2.36]. Catalysed by 4-phosphopantoate---beta-alanine ligase (pps, K09722).
L-Aspartate => beta-Alanine. Reaction R00489: L-Aspartate <=> beta-Alanine + CO2 [EC 4.1.1.11, 4.1.1.15]. Catalysed by aspartate 1-decarboxylase (panD, K01579); glutamate decarboxylase (gadB, gadA, K01580); tyrosine decarboxylase / aspartate 1-decarboxylase (mfnA, adc, K18933); sulfinoalanine decarboxylase / aspartate 1-decarboxylase (GADL1, CSAD, K18966). Genes: human GAD1, GAD2, GADL1, CSAD; budding yeast GAD1; Arabidopsis GAD2, GAD3, GAD4, GAD5, GAD; E. coli panD, gadB, gadA.
Malonate <=> Malonyl-CoA. Reaction R00743: Acetyl-CoA + Malonate <=> Acetate + Malonyl-CoA [EC 2.8.3.3]. Enzyme: malonate CoA-transferase.
Malonyl-CoA => Acetyl-CoA. Reaction R00233: Malonyl-CoA <=> Acetyl-CoA + CO2 [EC 4.1.1.9]. Catalysed by malonyl-CoA decarboxylase (MLYCD, K01578). Genes: human MLYCD; Arabidopsis AT4G04320.
N-Acetyl-beta-alanine => beta-Alanine. Reaction R00909: N-Acetyl-beta-alanine + H2O <=> Acetate + beta-Alanine [EC 3.5.1.21]. Enzyme: N-acetyl-beta-alanine deacetylase.
5,6-Dihydrouracil <=> Uracil. Reaction R00977: 5,6-Dihydrouracil + NAD+ <=> Uracil + NADH + H+ [EC 1.3.1.1]. Catalysed by dihydropyrimidine dehydrogenase (NAD+) subunit PreT (preT, K17722); dihydropyrimidine dehydrogenase (NAD+) subunit PreA (preA, K17723). Genes: E. coli preT, preA.
5,6-Dihydrouracil <=> Uracil. Reaction R00978: 5,6-Dihydrouracil + NADP+ <=> Uracil + NADPH + H+ [EC 1.3.1.2]. Catalysed by dihydropyrimidine dehydrogenase (NADP+) (DPYD, K00207). Genes: human DPYD; Arabidopsis PYD1.
Malonate => 3-Oxopropanoate. Reaction R01604: 3-Oxopropanoate + NAD+ + H2O <=> Malonate + NADH + H+ [EC 1.2.1.15]. Enzyme: malonate-semialdehyde dehydrogenase.
Malonate => 3-Oxopropanoate. Reaction R01607: 3-Oxopropanoate + NADP+ + H2O <=> Malonate + NADPH + H+ [EC 1.2.1.15]. Enzyme: malonate-semialdehyde dehydrogenase.
5,6-Dihydrouracil <=> 3-Ureidopropionate. Reaction R02269: 5,6-Dihydrouracil + H2O <=> 3-Ureidopropionate [EC 3.5.2.2]. Catalysed by dihydropyrimidinase (DPYS, dht, K01464). Genes: human DPYS; Arabidopsis PYD2; E. coli hyuA.
3-Ureidopropionate <=> beta-Alanine. Reaction R00905: 3-Ureidopropionate + H2O <=> beta-Alanine + CO2 + Ammonia [EC 3.5.1.6]. Catalysed by beta-ureidopropionase (UPB1, pydC, K01431); beta-ureidopropionase / N-carbamoyl-L-amino-acid hydrolase (pydC, K06016). Genes: human UPB1; Arabidopsis BETA-UP.
beta-Alanyl-CoA <=> Propenoyl-CoA. Reaction R03046: beta-Alanyl-CoA <=> Propenoyl-CoA + Ammonia [EC 4.3.1.6]. Enzyme: beta-alanyl-CoA ammonia-lyase.
Spermine => Spermidine + 3-Aminopropanal. Reaction R09076: Spermine + Oxygen + H2O <=> Spermidine + 3-Aminopropanal + Hydrogen peroxide [EC 1.5.3.16, 1.5.3.17]. Catalysed by spermine oxidase (SMOX, PAO5, K12259); polyamine oxidase (MPAO, PAO1, K13366); polyamine oxidase (FMS1, K13367); polyamine oxidase (PAO4, PAO3, K17839). Genes: human SMOX; budding yeast FMS1; Arabidopsis PAO5, PAO1, PAO4, PAO2, PAO3.
3-Aminopropanal => beta-Alanine. Reaction R00904: 3-Aminopropanal + NAD+ + H2O <=> beta-Alanine + NADH + H+ [EC 1.2.1.19, 1.2.1.3, 1.2.1.5]. Catalysed by aldehyde dehydrogenase (NAD+) (ALDH, K00128); aldehyde dehydrogenase (NAD(P)+) (ALDH3, K00129); aldehyde dehydrogenase family 9 member A1 (ALDH9A1, K00149); aldehyde dehydrogenase family 7 member A1 (ALDH7A1, K14085). Genes: human ALDH2, ALDH1B1, ALDH3A2, ALDH3A1, ALDH1A3, ALDH3B1, ALDH3B2, ALDH9A1, ALDH7A1; budding yeast ALD5, HFD1, ALD3, ALD2, ALD4, ALD6; Arabidopsis ALDH2B7, ALDH3H1, ALDH2B4, ALDH22A1, ALDH3I1, ALDH3F1, ALDH7B4.
Spermidine => 1,3-Diaminopropane + 4-Aminobutyraldehyde. Reaction R01914: Spermidine + Oxygen + H2O <=> 1,3-Diaminopropane + 4-Aminobutyraldehyde + Hydrogen peroxide [EC 1.5.3.14, 1.5.99.6]. Catalysed by spermidine dehydrogenase (spdH, K00316); polyamine oxidase (MPAO, PAO1, K13366). Genes: Arabidopsis PAO1.
4-Aminobutyraldehyde => 4-Aminobutanoate. Reaction R02549: 4-Aminobutyraldehyde + NAD+ + H2O <=> 4-Aminobutanoate + NADH + H+ [EC 1.2.1.19, 1.2.1.3, 1.2.1.-]. Catalysed by aldehyde dehydrogenase (NAD+) (ALDH, K00128); aminobutyraldehyde dehydrogenase (prr, K00137); aldehyde dehydrogenase family 9 member A1 (ALDH9A1, K00149); aldehyde dehydrogenase family 7 member A1 (ALDH7A1, K14085). Genes: human ALDH2, ALDH1B1, ALDH3A2, ALDH9A1, ALDH7A1; budding yeast ALD5, HFD1, ALD3, ALD2, ALD4, ALD6; Arabidopsis ALDH2B7, ALDH3H1, ALDH2B4, ALDH22A1, ALDH3I1, ALDH3F1, ALDH7B4; E. coli patD.
1,3-Diaminopropane => 3-Aminopropanal. Reaction R03139: 1,3-Diaminopropane + Oxygen + H2O <=> 3-Aminopropanal + Ammonia + Hydrogen peroxide [EC 1.4.3.21, 1.4.3.22]. Catalysed by primary-amine oxidase (AOC3, AOC2, K00276). Genes: human AOC2, AOC3; Arabidopsis AT1G31670, AT1G31690, AT1G31710, CuAO1, AT2G42490, AT3G43670, AT4G12290, AO1; E. coli tynA.
Spermidine => 3-Aminopropanal. Reaction R09077: Spermidine + Oxygen + H2O <=> Putrescine + 3-Aminopropanal + Hydrogen peroxide [EC 1.5.3.17]. Catalysed by polyamine oxidase (FMS1, K13367); polyamine oxidase (PAO4, PAO3, K17839). Genes: budding yeast FMS1; Arabidopsis PAO4, PAO2, PAO3.

## Other compounds on the map
Quinolinate (C03722)
beta-Nitropropanoate (C05669)
3-Aminopropiononitrile (C05670)

## Modules
Pyrimidine degradation, uracil => beta-alanine, thymine => 3-aminoisobutanoate (M00046)
Malonate semialdehyde pathway, propanoyl-CoA => acetyl-CoA (M00013)

## Diseases
Snyder-Robinson syndrome (H00597)
Malonyl-CoA decarboxylase deficiency (H01283)
Methylmalonate semialdehyde dehydrogenase deficiency (H02285)

## Related pathways
Fatty acid biosynthesis (map00061)
Pyrimidine metabolism (map00240)
Alanine, aspartate and glutamate metabolism (map00250)
Arginine and proline metabolism (map00330)
Cyanoamino acid metabolism (map00460)
Propanoate metabolism (map00640)
Pantothenate and CoA biosynthesis (map00770)

## Cross-references
GO: 0019482
